MNXR168802: reaction in the MetaNetX namespace

Reaction: 2 reduced [adrenodoxin] + (25R)-cholest-5-ene-3beta,26-diol + O2 = 2 oxidized [adrenodoxin] + (25R)-3beta-hydroxy-5-cholesten-26-al + 2 H2O
Not balanced or not checked.

The same reaction in each source database:
- Rhea 46092: (25R)-cholest-5-ene-3beta,26-diol + 2 reduced [adrenodoxin] + O2 + 2 H(+) = (25R)-3beta-hydroxy-5-cholesten-26-al + 2 oxidized [adrenodoxin] + 2 H2O
